MNXR188359: Maltose transport via PEP:Pyr PTS

Reaction: alpha-maltose 6'-phosphate [side 1] + pyruvate [side 1] = D-maltose [side 2] + phosphoenolpyruvate [side 1]
Mass and charge balanced. Transport between compartments.
Compounds:
- alpha-maltose 6'-phosphate (MNXM1104316; chebi:57478), C12H21O14P, charge -2, SMILES O=P([O-])([O-])OC[C@H]1O[C@H](O[C@H]2[C@H](O)[C@@H](O)[C@@H](O)O[C@@H]2CO)[C@H](O)[C@@H](O)[C@@H]1O
- pyruvate (MNXM23; chebi:15361), C3H3O3, charge -1, SMILES CC(=O)C(=O)[O-]
- D-maltose (MNXM1106000; chebi:17306), C12H22O11, charge 0, SMILES OC[C@H]1O[C@H](O[C@H]2[C@H](O)[C@@H](O)C(O)O[C@@H]2CO)[C@H](O)[C@@H](O)[C@@H]1O
- phosphoenolpyruvate (MNXM73; chebi:58702), C3H2O6P, charge -3, SMILES C=C(OP(=O)([O-])[O-])C(=O)[O-]

The same reaction in each source database:
- BiGG MALTpts (Maltose transport via PEP:Pyr PTS): Maltose 6'-phosphate [cytosol] + Pyruvate [cytosol] = Phosphoenolpyruvate [cytosol] + Maltose C12H22O11 [extracellular]
- BiGG MALTptspp (Maltose transport via PEP:Pyr PTS (periplasm)): Maltose 6'-phosphate [cytosol] + Pyruvate [cytosol] = Phosphoenolpyruvate [cytosol] + Maltose C12H22O11 [periplasm]
- ModelSEED rxn05607 (maltose transport via PEP:Pyr PTS; MALTpts): Phosphoenolpyruvate [inside] + Maltose [outside] = Pyruvate [inside] + maltose-6-phosphate [inside]
- ModelSEED rxn08872 (maltose transport via PEP:Pyr PTS (periplasm); MALTptspp; maltose transport via PEP:Pyr PTS): Phosphoenolpyruvate [inside] + Maltose [outside] = Pyruvate [inside] + maltose-6-phosphate [inside]
